Pathway figure: In the early stage of tumors, CXCL10 + macrophages recruit CXCR3 + effector T cells; however, as the disease progresses, the proportion of CXCR3 + Tregs gradually increases, while the number of effector T cells decreases
Paper: Research progress on the mechanisms of EB virus reshaping the immune microenvironment in nasopharyngeal carcinoma. Liu Yudie, et al. Clin Exp Med. 2026 Apr 2;26(1). PMC13199187, F2
Automatic matches of the figure's words to Homo sapiens gene names (unchecked): CCR3, CXCL10, CCL5, CCL17, CCL22, CCL20, IL16, CCR4, TNF, CD4, CCR6, JUN, CXCL12

Caption: In the early stage of tumors, CXCL10 + macrophages recruit CXCR3 + effector T cells; however, as the disease progresses, the proportion of CXCR3 + Tregs gradually increases, while the number of effector T cells decreases. Tumor-infiltrating macrophages (TAM) will polarize into M2-TAM, and simultaneously upregulate the expression of CCL20, which binds to the CCR6 receptor on the surface of Tregs. Nuclear factor κB2 (NF-κB2) is overexpressed in EBV-positive NPC. It activates the infiltration of Tregs through the interaction signal of tumor necrosis factor receptor superfamily member 7 and its receptor (CD70-CD27). Regulatory B cells (Bregs) actively secrete pro-inflammatory substances such as TGF-β1 and IL10, and promote the expansion of Tregs by increasing TNF-TNFR2 of tumor necrosis factor and interleukin 16-CD4 receptor (IL16-CD4). LMP1 can upregulate the expression of chemokines CCL5 and CXCL10 through activating the NF-κB pathway, promoting the recruitment of T cells and myeloid cells; LMP1 may also promote the production of CCL17 and CCL22 in the tumor microenvironment by recruiting dendritic cells, attracting CCR4 + Tregs to migrate towards the tumor tissue. EBNA1 upregulates the expression of TGF-β1, inducing the differentiation of initial CD4 + T cells towards Tregs, and by activating the TGF-β1-SMAD3/c-JUN signaling axis, downregulating the expression of miR-200a, thereby inducing the secretion of chemokine ligand CXCL12. CXCL12 binds to its receptor CXCR4, not only directly attracting CCR4 + Tregs to migrate towards the tumor, but also promoting the secretion of chemokine ligand CXCL12
